Alternate splicing of the LOXL2 mRNA
Genetic Drivers of Head and Neck Squamous Cell Carcinoma: Aberrant Splicing Events, Mutational Burden, HPV Infection and Future Targets. Zodwa Dlamini, et al. Genes (Basel). 2021 Mar;12(3):422. PMC7998272, F3

Alternate splicing of the LOXL2 mRNA. (A) The lysyl oxidase-like (LOXL2) signaling pathway stimulates invasion and angiogenesis in cancer cells. The pathway is also inhibited because of hypoxia. Green lines with green arrows indicate stimulation or induction, while red lines with red diamonds indicate inhibition. (B) The e13 splice variant of LOXL2 results from the exclusion of the final exon, exon 13. This variant promotes stronger signaling promoting invasion and metastasis. Both isoforms contain all four SR domains (scavenger receptor Cys-rich domain). These are shown in the figure as the blue boxes. These domains are responsible for facilitating binding to cell membranes during phagocytosis. FAK, focal adhesion kinase; PI3K/AKT, phosphatidylinositol 3-kinase/protein kinase B; HIF1α, hypoxia-inducible factor 1α; VEGF, vascular endothelial growth factor; EMT, epithelial-mesenchymal transition.

Automatic matches of the figure's words to Homo sapiens gene names (unchecked): SRC, HIF1A, LOXL2
